MNXR115050: protein D-aspartate methyltransferase

Reaction: S-adenosyl-L-homocysteine (MNXM1102167) + a protein L-beta-isoaspartate alpha-methyl ester (MNXM21318) = S-adenosyl-L-methionine (MNXM1363767) + a [protein]-L-beta-isoaspartate (MNXM21317)
Mass and charge balanced.
Compounds:
- S-adenosyl-L-homocysteine (MNXM1102167; chebi:57856), C14H20N6O5S, charge 0, SMILES NC1=NC=NC2=C1N=CN2[C@@H]1O[C@H](CSCC[C@H]([NH3+])C(=O)[O-])[C@@H](O)[C@H]1O
- a protein L-beta-isoaspartate alpha-methyl ester (MNXM21318; metacycM:PROTEIN-L-BETA-ISOSPARTATE-METHYL-ESTERS), C5H7NO3*2, charge 0, SMILES [*]NC(CC([*])=O)C(=O)OC
- S-adenosyl-L-methionine (MNXM1363767; chebi:59789), C15H23N6O5S, charge 1, SMILES C[S+](CC[C@H]([NH3+])C(=O)[O-])C[C@H]1O[C@@H](N2C=NC3=C2N=CN=C3N)[C@H](O)[C@@H]1O
- a [protein]-L-beta-isoaspartate (MNXM21317; metacycM:PROTEIN-L-BETA-ISOASPARTATES), C4H4NO3*2, charge -1, SMILES [*]NC(CC([*])=O)C(=O)[O-]
EC numbers: 2.1.1.77 (protein-L-isoaspartate(D-aspartate) O-methyltransferase)

The same reaction in each source database:
- MetaCyc 2.1.1.77-RXN: S-adenosyl-L-methionine + a [protein]-L-beta-isoaspartate => S-adenosyl-L-homocysteine + a protein L-beta-isoaspartate alpha-methyl ester
- ModelSEED rxn17436 (protein D-aspartate methyltransferase; 2.1.1.77-RXN.c; D-aspartyl/L-isoaspartyl methyltransferase; L-aspartyl/L-isoaspartyl protein methyltransferase; L-isoaspartyl/D-aspartyl protein carboxyl methyltransferase; S-adenosyl-L-methionine:protein-L-isoaspartate O-methyltransferase; protein (D-aspartate) methyltransferase; protein L-isoaspartate methyltransferase; protein L-isoaspartyl methyltransferase; protein O-methyltransferase (L-isoaspartate); protein-L-isoaspartate O-methyltransferase; protein-L-isoaspartate(D-aspartate) O-methyltransferase; protein-beta-aspartate O-methyltransferase): S-Adenosyl-L-methionine + PROTEIN-L-BETA-ISOASPARTATES = S-Adenosyl-homocysteine + H+ + PROTEIN-L-BETA-ISOSPARTATE-METHYL-ESTERS
